# CREBBP-SMAD3 hexameric complex

Organism: Homo sapiens

## Subunits
CREB-binding protein (CREBBP, UniProt Q92793), EC 2.3.1.48. Acetylates histones, giving a specific tag for transcriptional activation. Also acetylates non-histone proteins, like NCOA3 and FOXO1. Binds specifically to phosphorylated CREB and enhances its transcriptional activity toward cAMP-responsive genes. Acts as a coactivator of ALX1 in the presence of EP300.
Mothers against decapentaplegic homolog 3 (SMAD3, UniProt P84022). Receptor-regulated SMAD (R-SMAD) that is an intracellular signal transducer and transcriptional modulator activated by TGF-beta (transforming growth factor) and activin type 1 receptor kinases. Binds the TRE element in the promoter region of many genes that are regulated by TGF-beta and, on formation of the SMAD3/SMAD4 complex, activates transcription. Also can form a SMAD3/SMAD4/JUN/FOS complex at the AP-1/SMAD site to regulate TGF-beta-mediated transcription. Has an inhibitory effect on wound healing probably by modulating both growth and migration of primary keratinocytes and by altering the TGF-mediated chemotaxis of monocytes. This effect on wound healing appears to be hormone-sensitive. Regulator of chondrogenesis and osteogenesis and inhibits early healing of bone fractures. Positively regulates PDPK1 kinase activity by stimulating its dissociation from the 14-3-3 protein YWHAQ which acts as a negative regulator.